Organism: Mus musculus

Receptors in cell-cell communication lists:
1. Plxnc1 (Plexin-C1): listed by Baccin 2020, Cain 2020, CellChatDB v2, ConnectomeDB2025, LIANA mouse consensus, NicheNet v1, OmniPath ligrecextra, Skelly 2018; SEMA7 signalling; cell-cell contact; inferred from the human pair; stimulation; membrane ligand; curators' verdict: correct; PMID 27533782, 10520995, 20727575, 17671519, 26633812
2. Itgb1 (Integrin beta-1): listed by Cain 2020, CellTalkDB, ConnectomeDB2025, NicheNet v1, OmniPath ligrecextra, Skelly 2018; predicted; stimulation; PMID 27065336, 17377534, 7377534
3. Itga1 (Integrin alpha-1): listed by Cain 2020, ConnectomeDB2025, NicheNet v1, OmniPath ligrecextra, Skelly 2018; predicted; PMID 17377534, 7377534
4. Itga1+Itgb1: listed by LIANA mouse consensus
5. Itgb1+Itga1: listed by CellChatDB v2; SEMA7 signalling; cell-cell contact; PMID 22325954
6. NONE: listed by Yuzwa 2016

Ligand: Sema7a
Protein name: Semaphorin-7A